MNXR160250: Phosphatidate phosphatase(16:1(9Z)/20:4(5Z,8Z,11Z,14Z))

Reaction: 1,2-Diacyl-sn-glycerol(16:1(9Z)/20:4(5Z,8Z,11Z,14Z)) + phosphate = 1-9-hexadecenoyl-2-5,8,11,14-eicosatetraenoyl-sn-glycerol-3-phosphate + H2O
Not balanced or not checked.

The same reaction in each source database:
- BiGG PAPA_HDE_ARA_c (Phosphatidate phosphatase(16:1(9Z)/20:4(5Z,8Z,11Z,14Z))): Phosphate + 1,2-Diacyl-sn-glycerol(16:1(9Z)/20:4(5Z,8Z,11Z,14Z)) = H2O H2O + 1-9-hexadecenoyl-2-5,8,11,14-eicosatetraenoyl-sn-glycerol-3-phosphate
